Thyroglobulin-L-thyroxines (cpd28268) in ModelSEED biochemistry

formula C15H10I4NO3R2, charge 1; SMILES *[NH2+][C@@H](Cc1cc(I)c(Oc2cc(I)c(O)c(I)c2)c(I)c1)C(*)=O

Synonyms: L-thyroxine residue; a [thyroglobulin] 3,5,3'5'-tetraiodo-L-thyronine; a [thyroglobulin]-L-thyroxine

MetaCyc Thyroglobulin-L-thyroxines; ChEBI 90872

Formed in:
- H2O2 + 2 Thyroglobulin-3-5-diiodotyrosines <=> 2 H2O + H+ + Thyroglobulin-L-thyroxines + Thyroglobulin-aminoacrylates (rxn20946, EC 1.11.1.8)
Consumed in:
- H2O + Thyroglobulin-L-thyroxines <=> 3,3',5,5'-tetraiodo-L-thyronine + Unspecified-Degradation-Products (rxn20950)